MNXR110826: R07118

Reaction: S-(2-Hydroxyethyl)-N-acetyl-L-cysteine (MNXM12909) = S-(2-hydroxyethyl)glutathione (MNXM5922)
Not balanced or not checked.
Compounds:
- S-(2-Hydroxyethyl)-N-acetyl-L-cysteine (MNXM12909; chebi:34960), C7H13NO4S, charge 0, SMILES CC(=O)N[C@@H](CSCCO)C(=O)O
- S-(2-hydroxyethyl)glutathione (MNXM5922; chebi:35896), C12H21N3O7S, charge 0, SMILES N[C@@H](CCC(=O)N[C@@H](CSCCO)C(=O)NCC(=O)O)C(=O)O

The same reaction in each source database:
- KEGG R07118: S-(2-Hydroxyethyl)glutathione <=> S-(2-Hydroxyethyl)-N-acetyl-L-cysteine
- ModelSEED rxn04921 (R07118): S-(2-Hydroxyethyl)glutathione = S-(2-Hydroxyethyl)-N-acetyl-L-cysteine
